Increase, Hepatic stellate cell activation leads to Increase, Collagen accumulation
Key event relationship 295, AOP-Wiki
Upstream event: Increase, Hepatic stellate cell activation
Downstream event: Increase, Collagen accumulation

Taxa (evidence): human (high), Rattus norvegicus (high)
Life stages: All life stages
Sex: Unspecific

Part of:
- Protein Alkylation leading to Liver Fibrosis (AOP 38)
- Endocytic lysosomal uptake leading to liver fibrosis (AOP 144)
- AhR activation leading to liver fibrosis (AOP 494)
- Increased 11β-Hydroxysteroid dehydrogenase type 1 activity leading to MASLD progression via insulin resistance-associated mitochondrial dysfunction (AOP 624)
- Increased 11β-Hydroxysteroid dehydrogenase type 1 activity leading to MASLD progression via insulin resistance-associated oxidative stress (AOP 625)
- Increased 11β-Hydroxysteroid dehydrogenase type 1 activity leading to MASLD progression via insulin resistance-associated endoplasmic reticulum stress (AOP 626)
- Increased 11β-Hydroxysteroid dehydrogenase type 1 activity leading to MASLD progression via lipogenesis-associated mitochondrial dysfunction (AOP 627)
- Increased 11β-Hydroxysteroid dehydrogenase type 1 activity leading to MASLD progression via lipogenesis-associated oxidative stress (AOP 628)
- Increased 11β-Hydroxysteroid dehydrogenase type 1 activity leading to MASLD progression via lipogenesis-associated endoplasmic reticulum stress (AOP 629)

Description:
Up-regulation of collagen synthesis following hepatic stellate cell (HSC) activation is among the most striking molecular responses of HSCs to injury and is mediated by both transcriptional and post-transcriptional mechanisms. Activated HSCs do not only proliferate and increase cell number, but also increase collagen production per cell. Synthesis of type I collagen is initiated by expression of the col1a1 and col1a2 genes, giving rise to α 1(I) and α 2(I) procollagen mRNAs in a 2:1 ratio. Upon activation of HSCs and other myofibroblast precursors, there is a > 50-fold increase in α 1(I) procollagen mRNA levels. The half-life of collagen α1(I) mRNA increases 20-fold in activated HSCs compared with quiescent HSCs. Monocytes and macrophages are involved in inflammatory actions by producing large amounts of Nitric oxide (NO) and inflammatory cytokines such as TNF-α which have a direct stimulatory effect on HSC collagen synthesis. Synthesis of TGF-α and TGF-β promotes activation of neighbouring quiescent HSCs, whereas the release of HGF (hepatocyte growth factor) stimulates regeneration of adjacent hepatocytes.
The basement membrane-like matrix is normally comprised of collagens IV and VI, which is progressively replaced by collagens I and III and cellular fibronectin during fibrogenesis. Although multiple extracellular matrix (ECM) components are up-regulated, type I collagen is the most abundant protein. These changes in ECM composition initiate several positive feedback pathways that further amplify collagen production. Increasing matrix stiffness is a stimulus for HSC activation and matrix-provoked signals link to other growth factor receptors through integrin-linked kinase and transduce via membrane-bound guanosine triphosphate binding proteins, in particular Rho67 and Rac, signals to the actin cytoskeleton that promote migration and contraction.
The overall amount of collagen deposited by fibroblasts is a regulated balance between collagen synthesis and collagen catabolism. Down-regulated expression of degrading Matrix metalloproteinases (MMPs) and up-regulation of tissue inhibitors of metalloproteinases (TIMPs), MMP- inhibitors, lead to a net decrease in protease activity, and therefore, matrix accumulation. Chronic inflammation, hypoxia and oxidative stress reactivate epithelial-mesenchymal transition (EMT) developmental programmes that converge in the activation of NF-kB. Cells that may transdifferentiate into fibrogenic myofibroblasts are hepatocytes and cholangiocytes. Additional sources of ECM include bone marrow (which probably gives rise to circulating fibrocytes) and portal fibroblasts (Benyon and Arthur; 2001; Milani et al., 1994; Safadi and Friedman, 2002; Kolios et al.,2006; Bataller and Brenner, 2005; Lee und Friedman 2011; Guo and Friedman, 2007; Li, Jing-Ting et al., 2008; Kershenobich Stalnikowitz and Weisssbrod , 2003; López-Novoa and Nieto, 2009; Friedman, 2010; 2008; Dalton et al., 2009; Leung, et al., 2008; Nan et al., 2013; Hamdy and El-Demerdash, 2012;Li, Li et al., 2012; Natajaran et al., 2006; Luckey and Petersen, 2001; Chen and Raghunath, 2009;Thompson et al., 2011; Henderson and Iredale, 2007).

Biological plausibility:
There is general acceptance that HSCs are collagen producing cells and key actors in fibrogenesis. The functional relationship between these KEs is consistent with biological knowledge (Benyon and Arthur; 2001; Milani et al., 1994; Safadi and Friedman, 2002; Kolios et al.,2006; Bataller and Brenner, 2005; Lee und Friedman 2011; Guo and Friedman, 2007; Li, Jing-Ting et al., 2008; Kershenobich Stalnikowitz and Weisssbrod , 2003; López-Novoa and Nieto, 2009).

Empirical evidence:
It is difficult to stimulate sufficient collagen production and its subsequent incorporation into a pericellular matrix in vitro; therefore analytical methods have focused on measurement of pro-collagen secreted into culture medium or measurement of α-smooth muscle actin (α-SMA) expression, a marker of fibroblast activation. In primary culture, HSCs from normal liver begin to express α-SMA coincident with culture-induced activation ( Chen and Raghunath, 2009; Rockey et al.,1992).

Uncertainties and inconsistencies:
no inconsistencies

Quantitative understanding:
no quantitative data

Taxonomic applicability:
Human: Safadi and Friedman, 2002; Bataller and Brenner, 2005; Lee und Friedman 2011.
Rat: Li, Li et al., 2012; Luckey and Petersen, 2001; Rockey et al., 1992

References:
- Benyon, R.C. and M.J. Arthur (2001), Extracellular matrix degradation and the role of stellate cells, Semin Liver Dis, vol. 21, no. 3, pp. 373-384.
- Milani, S. et al. (1994), Differential expression of matrix-metalloproteinase-1 and -2 genes in normal and fibrotic human liver, Am J Pathol, vol. 144, no. 3, pp. 528-537.
- ↑Safadi, R. and S.L. Friedman (2002), Hepatic fibrosis--role of hepatic stellate cell activation, MedGenMed, vol 4, no. 3, p. 27.
- Kolios, G., V. Valatas and E. Kouroumalis (2006), Role of Kupffer cells in the pathogenesis of liver disease, World J.Gastroenterol, vol. 12, no. 46, pp. 7413-7420.
- Bataller, R. and D.A. Brenner (2005), Liver Fibrosis, J.Clin. Invest, vol. 115, no. 2, pp. 209-218.
- Lee, U.E. and S.L. Friedman (2011), Mechanisms of Hepatic Fibrogenesis, Best Pract Res Clin Gastroenterol, vol. 25, no. 2, pp. 195-206.
- Guo, J. and S. L. Friedman (2007), Hepatic fibrogenesis, Semin Liver Dis, vol. 27, no. 4, pp. 413-426.
- Brenner, D.A. (2009), Molecular Pathogenesis of Liver Fibrosis, Trans Am Clin Climatol Assoc, vol. 120, pp. 361–368.
- Li, Jing-Ting et al. (2008), Molecular mechanism of hepatic stellate cell activation and antifibrotic therapeutic strategies, J Gastroenterol, vol. 43, no. 6, pp. 419–428.
- Kershenobich Stalnikowitz, D. and A.B. Weisssbrod (2003), Liver Fibrosis and Inflammation. A Review, Annals of Hepatology, vol. 2, no. 4, pp.159-163.
- López-Novoa, J.M. and M.A. Nieto (2009), Inflammation and EMT: an alliance towards organ fibrosis and cancer progression, EMBO Mol Med, vol. 1. no. 6-7, pp. 303–314.
- Friedman, S.L (2010), Evolving challenges in hepatic fibrosis, Nat. Rev. Gastroenterol. Hepatol, vol. 7, no. 8, pp. 425–436.
- Friedman, S.L. (2008), Mechanisms of Hepatic Fibrogenesis, Gastroenterology, vol. 134, no. 6, pp. 1655–1669.
- Dalton, S.R. et al. (2009), Carbon tetrachloride-induced liver damage in asialoglycoprotein receptor-deficient mice, Biochem Pharmacol, vol. 77, no. 7, pp. 1283-1290.
- Leung, T.M. et al. (2008), Endothelial nitric oxide synthase is a critical factor in experimental liver fibrosis, Int J Exp Pathol, vol. 89, no. 4, pp. 241-250.
- Nan, Y.M. et al. (2013), Activation of peroxisome proliferator activated receptor alpha ameliorates ethanol mediated liver fibrosis in mice, Lipids in Health and Disease, vol. 12, p. 11.
- Hamdy, N. and E. El-Demerdash. (2012), New therapeutic aspect for carvedilol: antifibrotic effects of carvedilol in chronic carbon tetrachloride-induced liver damage, Toxicol Appl Pharmacol, vol. 261, no. 3, pp. 292-299.
- Li, Li et al. (2012), Establishment of a standardized liver fibrosis model with different pathological stages in rats, Gastroenterol Res Pract; vol. 2012, Article ID 560345.
- Natajaran, S.K. et al. (2006), Oxidative stress in the development of liver cirrhosis: a comparison of two different experimental models, J Gastroenterol Hepatol, vol. 21, no. 6, pp. 947-957.
- Luckey, S.W., and D.R. Petersen (2001), Activation of Kupffer cells during the course of carbon tetrachloride-induced liver injury and fibrosis in rats, Exp Mol Pathol, vol. 71, no. 3, pp. 226-240.
- Chen, C. and M. Raghunath (2009), Focus on collagen: in vitro systems to study fibrogenesis and antifibrosis state of the art, Fibrogenesis Tissue Repair, vol. 15, no. 2, p. 7.
- Thompson, K.J., I.H. McKillop and L.W. Schrum (2011), Targeting collagen expression in alcoholic liver disease, World J Gastroenterol, vol. 17, no. 20, pp. 2473-2481.
- Henderson, N.C. and J.P. Iredale (2007), Liver fibrosis: cellular mechanisms of progression and resolution, Clin Sci (Lond), vol. 112, no. 5, pp. 265-280.
- Rockey, D.C. et al. (1992), Rat hepatic lipocytes express smooth muscle actin upon activation in vivo and in culture, J Submicrosc Cytol Pathol, vol. 24, no. 2, pp. 193-203.